# Deleted entry
EC 1.6.99.8
Class: Oxidoreductases > Acting on NADH or NADPH > With unknown physiological acceptors

Comment
Deleted entry: aquacobalamin reductase. This entry has been deleted since no specific enzyme catalysing this activity has been identified and it has been shown that aquacobalamin is efficiently reduced by free dihydroflavins and by non-specific reduced flavoproteins.

History
EC 1.6.99.8 created 1972, deleted 2002
